# putative inorganic carbon (hco3(-)) transporter
KEGG ortholog K18814
Symbol: ictB

## Functional classification
- KEGG Orthology (KO) > Brite Hierarchies > Protein families: signaling and cellular processes > Transporters
- Transporters > Other transporters > Others

## Genes in model organisms
- Synechocystis sp. PCC 6803: slr1515

## Cross-references
- COG: COG3307
- TC: 9.B.67.1

## References
- Bonfil DJ et al. A putative HCO3- transporter in the cyanobacterium Synechococcus sp. strain PCC 7942. FEBS Lett 430:236-40 (1998) PMID:9688546
- Lieman-Hurwitz J et al. Enhanced photosynthesis and growth of transgenic plants that express ictB, a gene involved in HCO3- accumulation in cyanobacteria. Plant Biotechnol J 1:43-50 (2003) PMID:17147679
- Shibata M et al. Genes essential to sodium-dependent bicarbonate transport in cyanobacteria: function and phylogenetic analysis. J Biol Chem 277:18658-64 (2002) PMID:11904298
